Caption: Panx3 signaling pathway in keratinocyte differentiation. Schematic representation of Panx3 signaling pathway in keratinocyte differentiation. 1) ATP releasing Panx3 channel activates Akt signaling in autocrine or paracrine manner. 2) Panx3 ER Ca2+ channel opened by Akt signaling promotes calmodulin (CaM)-NFAT signaling by raising up intracellular Ca2+ levels. 3) Dephosphorylated NFATc1 (active form NFATc1) enters the nucleus and binds to the promoter regions of Epfn. Epfn then promotes Nocth1 expression.
Paper: Pannexin 3 regulates skin development via Epiprofin. Peipei Zhang, et al. Sci Rep. 2021;11:1779. PMC7815752, F8
Pathway figure: Panx3 signaling pathway in keratinocyte differentiation
